UMP biosynthesis via de novo pathway in Cereibacter sphaeroides (strain ATCC 17029 / ATH 2.4.9) (Rhodobacter sphaeroides)

Class: Pyrimidine metabolism

Sub-pathway: (S)-dihydroorotate from bicarbonate
Step 2 of 3: Aspartate carbamoyltransferase catalytic subunit, gene pyrB (Rsph17029_2662), UniProt A3PN48, EC 2.1.3.2
  carbamoyl phosphate + L-aspartate = N-carbamoyl-L-aspartate + phosphate + H(+) [RHEA:20013]
  Evidence for the pathway: by sequence model

Sub-pathway: orotate from (S)-dihydroorotate (quinone route)
Step 1 of 1: Dihydroorotate dehydrogenase (quinone), gene pyrD (Rsph17029_2617), UniProt A3PN03, EC 1.3.5.2
  (S)-dihydroorotate + a quinone = orotate + a quinol [RHEA:30187]
  Cofactors: FMN
  Location: Cell membrane; Peripheral membrane protein
  Function: Catalyzes the conversion of dihydroorotate to orotate with quinone as electron acceptor.
  Evidence for the pathway: by sequence model

Sub-pathway: UMP from orotate
Step 1 of 2: Orotate phosphoribosyltransferase, gene pyrE (Rsph17029_0580), UniProt A3PH80, EC 2.4.2.10
  orotidine 5'-phosphate + diphosphate = orotate + 5-phospho-alpha-D-ribose 1-diphosphate [RHEA:10380]
  Cofactors: Mg(2+)
  Function: Catalyzes the transfer of a ribosyl phosphate group from 5-phosphoribose 1-diphosphate to orotate, leading to the formation of orotidine monophosphate (OMP).
  Evidence for the pathway: by sequence model
